AAV backbone alone has no effect on interferon activation
Human Glucocorticoid Receptor β Regulates Gluconeogenesis and Inflammation in Mouse Liver. Bo He, et al. Mol Cell Biol. 2016 Mar 1;36(5):714-730. PMC4760220, F7

AAV backbone alone has no effect on interferon activation. Total liver RNA isolated from each group of injected mice was applied to an Agilent whole-mouse one-color array. Data sets of AAV-GFP/PBS from C57BL/6 (A) and GRLKO (B) mice were overlaid on the IFN signaling pathway in IPA.

Automatic matches of the figure's words to Homo sapiens gene names (unchecked): IFNG, TYK2, JAK1, PIAS1, IRF9, BAX, IFIT3, IFIT1, PSMB8, IRF1, TAP1, LSS
